FUS (fused in sarcoma)
Signalling relations curated in SPIKE. Organism: Homo sapiens.

Member of: Spliceosomal E Complex (complex); Spliceosomal active C complex with lariat containi (complex)
Upstream: ATF4 activates (+) FUS by transcription regulation [Malhi 2008, PMID 18471544]
Downstream: FUS activates (+) BCL2L11 by transcription regulation [Malhi 2008, PMID 18471544]
Downstream: FUS inhibits (-) BCL2L1 [Malhi 2008, PMID 18471544]
Downstream: FUS inhibits (-) BCL2 [Malhi 2008, PMID 18471544]
Interacts with: PRMT1 (IP) [PMID 16169070, 16713569]; ILF3 (IP) [PMID 16713569]; RELA (IP) [PMID 16713569]; RXRA (IP) [PMID 16713569]; PTBP1 (IP) [PMID 16713569]; EIF6 (Y2H) [PMID 17145710, 17353931]; SF3A2 [PMID 17332742]; ZMYM2 (IP) [PMID 15975576]; EIF1B (Y2H) [PMID 17145710]; TP63 (IP) [PMID 20085233]; MAGEB2 (Y2H) [PMID 17145710]; ARHGDIA (Y2H) [PMID 17145710, 17353931]; MYO3A [PMID 19558455]; YBX1 (IP) [PMID 16713569]; MYO6 (IP) [PMID 19558455]; BCAR3 (Y2H) [PMID 17145710, 17353931]; USF2 (Y2H) [PMID 17145710, 17353931]; VCL (IP) [PMID 16713569]; SRSF10 (IP) [PMID 9774382, 16713569]; SF1 (IP) [PMID 16713569]; WBP4 [PMID 16055720]; SRSF4 (IP) [PMID 16713569]; SFPQ (IP) [PMID 15975576]; SRSF2 (IP) [PMID 16713569]; SPI1 (IP) [PMID 16713569]
Interacts with: SRRM1 (IP) [PMID 16713569]; THRA (IP) [PMID 16713569]; TLN1 (IP) [PMID 16713569]; HLA-B (Y2H) [PMID 17145710, 17353931]; GSK3B (Y2H) [PMID 17145710]